Pathway figure: Digital Gene Expression Tag Profiling Analysis of the Gene Expression Patterns Regulating the Early Stage of Mouse Spermatogenesis
Paper: Digital Gene Expression Tag Profiling Analysis of the Gene Expression Patterns Regulating the Early Stage of Mouse Spermatogenesis. Xiujun Zhang, et al. PLoS One. 2013;8(3):e58680. PMC3598852, F4
Text mining of the figure suggests these Homo sapiens genes: NLK, PROC, SMAD4, SMAD3, APC, CER1, LEP, SKP1, CUL1, SIAH1, STOM, ROCK2, RHOA, DAAM1

Caption: Genes up-regulated and down-regulated during the development process from GC-1spg to GC-2spd (ts) are marked in red and green, respectively.
